Candidate Homo sapiens genes, from OCR of the figure and alias matching: IRS1, PDK1, HK1, PGLS, G6PD, PGD, TSC2, RPIA, GPI, TALDO1, RHEB, MYC, TKT, TPI1P2, GAPDH, PGK1, ENO1, PDHA1, CS, MDH1, ACO1, FH, IDH1, OGDH, SDHA, DLST, SUCLG2

Caption: Metabolic profiling of intracellular glycometabolism. Changes in metabolite levels after 48 h exposure to everolimus (closed bars, EVE) were compared with those without everolimus at 48 h (Control). The data represent the mean ± S.D. (n = 3). Statistically significant differences between the EVE and control: *p < 0.05; **p < 0.01 (Student’s t-test). Abbreviations: G6P glucose 6-phosphate, F6P fructose 6-phosphate, F1,6P fructose 1,6-bisphosphate, GAP glyceraldehyde phosphate, DHAP dihydroxyacetone phosphate, 1,3-Bis-PG 1,3-Bis phosphoglycerate, 3PG 3-phosphoglycerate, 2PG 2-phosphoglycerate, PEP phosphoenolpyruvate, Ac-CoA acetyl CoA, Ru5P ribulose 5-phosphate, R5P ribose 5-phosphate, Xu5P xylulose 5-phosphate, mTOR mammalian target of rapamycin, HIF1a hypoxia-inducible factor-1α, GLUT glucose transporter, HK1 hexokinase-1, GPI glucose-6-phosphate isomerase, PFKM 6-phosphofructokinase, ALDOA aldolase, TPI1P2 triosephosphate isomerase, GAPDH glyceraldehyde 3-phosphate dehydrogenase, PGK1 phosphoglycerate kinase-1, ENO1 enolase-1, PKM2 pyruvate kinase-2, LDHA_lactate dehydrogenase A, PDHA1 pyruvate dehydrogenase α1, G6PD 6-phosphate dehydrogenase, PGD 6-phosphogluconate dehydrogenase, RPIA ribose-5-phosphate isomerase A, TKT transketolase, TALDO1 transaldolase-1, CS citrate synthase, ACO1 aconitase-1, IDH1 isocitrate dehydrogenase-1, OGDH α-ketoglutarate dehydrogenase, DLST dihydrolipoamide succinyltransferase, SUCLG2 succinyl-CoA ligase, SDHA succinate dehydrogenase A, FH fumarate hydratase, MDH1 malate dehydrogenase-1
Paper: Effect of everolimus on the glucose metabolic pathway in mouse skeletal muscle cells (C2C12). Kayoko Yoshida, et al. Metabolomics. 2017;13(8):98. PMC5501892, F2
Pathway figure: Metabolic profiling of intracellular glycometabolism
